LG 100754
Homo sapiens, Comparative Toxicogenomics Database, MeSH C101596

Interactions in context:
- LG 100754 inhibits the reaction [Bexarotene results in increased activity of HSD11B2 protein] (PMID 31927052)
- LG 100754 inhibits the reaction [tributyltin results in increased activity of HSD11B2 protein] (PMID 31927052)
